4-hydroxy-trans-8-sphingenine (cpd22780) in ModelSEED biochemistry

formula C18H38NO3, charge 1, mass 315.0; SMILES CCCCCCCCC/C=C/CCC[C@@H](O)[C@@H](O)[C@@H]([NH3+])CO; InChIKey CQKNELOTFUSOTP-HMTIOLNVSA-O

Synonyms: (2S,3S,4R,8E)-1,3,4-trihydroxyoctadec-8-en-2-aminium; (4R)-hydroxysphing-(8E)-enine; (8E)-4-hydroxy-sphing-8-enine; 4-hydroxy-8-sphingenine; dehydrophytosphingosine; delta8-phytosphingenine; phytosphing-8-enine(1+)

MetaCyc CPD-10693; ChEBI 83175

Formed in:
- O2 + Phytosphingosine + Donor-H2 <=> 2 H2O + Acceptor + 4-hydroxy-trans-8-sphingenine (rxn17122, EC 1.14.19.4)
Consumed in:
- Lignoceroyl-CoA + 4-hydroxy-trans-8-sphingenine <=> CoA + H+ + N-tetracosanoyl-(4R)-hydroxysphing-(8E)-enine (rxn55913)